MNXR184844: reaction in the MetaNetX namespace

Reaction: Beta-hydroxy-Trp-Tryptophanyl-CP + NADP(+) + H2O = Trp-Tryptophanyl-Carrier-Proteins + H(+) + O2 + NADPH
Mass and charge balanced.

The same reaction in each source database:
- ModelSEED rxn42888: NADPH + O2 + H+ + Trp-Tryptophanyl-Carrier-Proteins = H2O + NADP + Beta-hydroxy-Trp-Tryptophanyl-CP
